adenosine 3'-phosphate-5'-phosphate
Homo sapiens, Comparative Toxicogenomics Database, MeSH C010840

Adenosine 3'-phosphate-5'-phosphate binds to protein:
- SULT2A1 (PMID 24059442)

Interactions in context:
- [2,2',4,4'-tetrabromodiphenyl ether metabolite co-treated with adenosine 3'-phosphate-5'-phosphate] binds to SULT1E1 protein (PMID 23959441)
- [Estradiol co-treated with adenosine 3'-phosphate-5'-phosphate] binds to SULT1E1 protein (PMID 23959441)
- Estradiol inhibits the reaction [[tetrabromobisphenol A co-treated with adenosine 3'-phosphate-5'-phosphate] binds to SULT1E1 protein] (PMID 23959441)
- [tetrabromobisphenol A co-treated with adenosine 3'-phosphate-5'-phosphate] binds to SULT1E1 protein (PMID 23959441)
- tetrabromobisphenol A inhibits the reaction [[Estradiol co-treated with adenosine 3'-phosphate-5'-phosphate] binds to SULT1E1 protein] (PMID 23959441)
- Benzoquinones analog inhibits the reaction [adenosine 3'-phosphate-5'-phosphate binds to SULT2A1 protein] (PMID 24059442)
- Dehydroepiandrosterone inhibits the reaction [Benzoquinones analog inhibits the reaction [adenosine 3'-phosphate-5'-phosphate binds to SULT2A1 protein]] (PMID 24059442)
